POLD3: pathway-derived functional interactions
Reactome functional interaction network. Organism: Homo sapiens.

- POLD3 acts on [catalysis, same complex, shared input] PCNA, POLA1, POLA2, PRIM1, PRIM2, RPA1, RPA2, RPA3.
- POLD3 acts on and is acted on by [activation, catalysis, same complex, shared input] RPS27A, UBA52, UBB, UBC.
- POLD3 acts on and is acted on by [catalysis, same complex, shared input] POLD1, POLD2, POLD4.
- POLD3 is acted on by [activation, catalysis] WRN.
- POLD3 is acted on by [activation] PCLAF.
- POLD3 is acted on by [catalysis, same complex, shared input] FEN1, LIG1.
- POLD3 is acted on by [catalysis] BLM, LIG3, XRCC1.
- POLD3 is functionally linked, without direction, to [same complex, shared input] ACD, APEX1, AQR, CCNH, CDK7, CHD1L, CUL4A, CUL4B, DDB1, DDB2, DNA2, DTL, ERCC1, ERCC2, ERCC3, ERCC4, ERCC5, ERCC6, ERCC8, GTF2H1, GTF2H2, GTF2H3, GTF2H4, GTF2H5, ISY1, MNAT1, PARP1, POLR2A, POLR2B, POLR2C, POLR2D, POLR2E, POLR2F, POLR2G, POLR2H, POLR2I, POLR2J, POLR2K, POLR2L, POT1, PPIE, PRPF19, RAD18, RBX1, RFC1, RFC2, RFC3, RFC4, RFC5, TCEA1, TERF1, TERF2, TERF2IP, TINF2, UBE2B, USP7, UVSSA, XAB2, XPA, ZNF830.
- POLD3 is functionally linked, without direction, to [shared input] POLB.